Regulon: ModE regulon
Organism: Chloroherpeton thalassium ATCC 35110
Source: RegPrecise 3
Regulator type: Transcription factor
Regulation mode: repressor (activator)
Size: 5 genes in 2 operons
Method: comparative genomics reconstruction; positions are relative to the first gene's start codon
Biological process: Molybdopterin biosynthesis
Effector: Molybdate
Regulator family: ModE
Regulator locus tag: Ctha_1482
Regulog: ModE - Chlorobiales

Regulated operons:
Operon omp_mod
  Site: TAACGATATATATTAAAGTATATAACGAAT at -36 (score 6)
  omp_mod (Ctha_1484): Predicted molybdenum transport TonB-dependent receptor
Operon modX-modC-modA-modB
  Site: TTTCGTTATTTTCTCTTTGTTATAAGGCAA at -32 (score 5.9)
  modX (Ctha_2016): Predicted molybdate-binding protein
  modC (Ctha_2015): Molybdenum transport ATP-binding protein ModC (TC 3.A.1.8.1)
  modA (Ctha_2014): Molybdenum ABC transporter, periplasmic molybdenum-binding protein ModA (TC 3.A.1.8.1)
  modB (Ctha_2013): Molybdenum transport system permease protein ModB (TC 3.A.1.8.1)
